Pathway figure: Proposed mGluR6-signaling cascade in rod bipolar cells
Paper: Coordinated control of sensitivity by two splice variants of Gαo in retinal ON bipolar cells. Haruhisa Okawa, et al. J Gen Physiol. 2010 Oct;136(4):443-454. PMC2947061, Figure 6

Caption: Proposed mGluR6-signaling cascade in rod bipolar cells. mGluR6 receptors activated upon binding glutamate released from rods exchange GTP for GDP on both Gαo1 and Gαo2, which leads to the closure of nonselective cation channels (TRPM1) through an unknown downstream cascade. The efficiency of the Gαo2pathway is lower than that of the Gαo1pathway, as represented by the thin arrow leading to the putative effector (E?). While a single effector is shown, this work does not exclude the possibility that Gαo1 and Gαo2 act on separate effectors that lead to the coordinated closure of TRPM1 gating. Arrows show that nonlinearity in the signaling cascade might reside at several locations.
